# IFH1 regulon (part 1 of 2)

Organism: Saccharomyces cerevisiae S288c
Source: YEASTRACT+
Targets: 2907 genes: 420 with DNA binding evidence, 2714 with expression evidence, 227 with both
Sign: positive means that the factor raises the gene's expression

Chip-on-chip (direct evidence; Harbison 2004, PMID 15343339). Strain S288c. Condition: YPD medium; mid-log phase. Genes bound (2):
RGD3, FLO1

ChIP (direct evidence; Wade 2004, PMID 15616568). Strain S288c. Condition: YPD medium + 100nM rapamycin. Genes bound (1):
RPL23B

ChIP (direct evidence; Schawalder 2004, PMID 15616569). Strain W303. Condition: Diauxic shift, YPAD (2% Bactopeptone, 1% yeast extract, 0.01% adenine, 2% Glucose). Genes bound (2):
RPL30, RPL37A

ChIP (direct evidence; Rudra 2005, PMID 15692568). Strain S288c. Condition: Exponential cells cultivated in YPD growth medium. Genes bound (6):
RPL28, RPL7A, RPL24A, RPL3, RPS6A, RPL11A

ChIP (direct evidence; Rudra 2005, PMID 15692568). Strain S288c. Genes bound (1):
RPL30

ChIP (direct evidence; Hall 2006, PMID 16612005). Strain S288c. Condition: in vitro. Genes bound (4):
RPL27B, RPL40A, RPL2B, RPL18B

ChIP (direct evidence; Rudra 2007, PMID 17452446). Strain S288c. Genes bound (3):
RPL30, RPS6A, RPL11A

ChIP (direct evidence; González 2013, PMID 23704987). Strain S288c. Condition: WT and ptc6 mutant strains carrying a MYC-tagged IFH1 version were treated with 200 ng/ml rapamycin for 0, 5, 15, 30 and 45 min. Genes bound (2):
RPL16A, RPL37A

ChIP-seq (direct evidence; Cai 2013, PMID 24035395). Strain S288c. Condition: Library construction was performed using a protocol from the following website: http://bioinfo.mbb.yale.edu/array/Solexa_LibraryPrep_20080229ge.pdf Sequencing was performed on an Illumina GA IIX supervised by the UTSW Microarray Core Facility. Genome-wide occupancy profile of Ifh1-FLAG was obtained for cells collected from oxidative or reductive charging growth of the yeast metabolic cycle system. Genes bound (4):
TEF2, GCN4, TYE7, TEF1

ChIP-seq (direct evidence; Cai 2013, PMID 24035395). Strain S288c. Condition: Library construction was performed using a protocol from the following website: http://bioinfo.mbb.yale.edu/array/Solexa_LibraryPrep_20080229ge.pdf Sequencing was performed on an Illumina GA IIX supervised by the UTSW Microarray Core Facility. Genome-wide occupancy profile of Ifh1-FLAG was obtained for cells collected from reductive charging growth of the yeast metabolic cycle system. Genes bound (6):
JEN1, ADH2, MLS1, ALD4, TIP1, HSP26

ChIP (direct evidence; Albert 2016, PMID 27818142). Strain S288c. Condition: ifh1-6 allele cells with and without UTP22 depression (strain carrying UTP22-AID), treated with rapamycin for 60 min. Genes bound (2):
RPL30, RPL37A

ChIP-seq (direct evidence; Albert 2016, PMID 27818142). Strain S288c. Condition: Log-phase cells harvested at OD600 = 0.4–0.6 and DNA samples were prepared. Genes bound (1):
UTP22

Chip-on-chip (direct evidence; Wade 2004, PMID 15616568). Strain S288c. Condition: YPD. Genes bound (97):
RPL35A, RPL41B, SRF1, RPS16B, RPL13A, RXT3, RPL31A, UGO1, RPL12A, RPS24A, SLX8, YFL064C, YFL063W, RPL2A, RRT5, RPL29, RPL9A, MRM2, RPL1B, MON1, RPS2, VPS73, RPL28, RPL24A, RPL30,
RPL11B, VOA1, YHL049C, COS8, SBP1, RPL8A, RPL14B, RPL42B, CHS7, MLP2, RPS24B, SOP4, RPS14B, RPS22A, RPL39, ATG27, RPL17B, RPS21B, YJL135W, MDV1, IBA57, RPS5, COS5, RPL40B, MLP1,
FPS1, FRE8, RPS0B, GID11, STM1, SEC10, RPS31, RPL37A, RPS30A, RPL38, YLR326W, RPS25B, RPL26A, RPS22B, RPL31B, GAG1, RPS1A, NGK1, VMA6, RPL6B, TEM1, RPS1B, RPS18B, YML6, RPS17A,
SEC59, ERB1, RRP5, RPS10B, PHO23, YNL095C, APP1, RPS19A, RPS15, RPP2A, MIM1, RKI1, RPS7A, RPL33B, IRC13, DFR1, RPL20B, MSC6, GDS1, RPL36B, NAT3, RPS23B

ChIP (direct evidence; Venters 2009, PMID 19124666). Strain S288c. Genes bound (87):
RPS6B, RPL21A, RPL35A, RPL41B, SRF1, RPP1B, RPL13A, RXT3, TSR1, RPS11A, EFT2, RPL12B, RPL12A, RPL34A, RPS24A, SLX8, RPL23B, RPL2A, RPL9A, RPS2, RPL28, RPL7A, RPL26B, RPL11B, RPS0A,
RPL8A, RPS20, RPL14B, RPL27A, NMD2, RPL42B, RPS4B, MLP2, RPL40A, RPL16A, RPS24B, RPL34B, RPL2B, RPL39, ATG27, RPL17B, RPL17A, RPS0B, TOS4, RPL37A, CWC24, RPP0, RPL26A, REH1, RPL31B,
RPS1A, RPL6B, RPL6A, TEM1, RPS1B, RPS18B, RPL13B, RPS16A, RPS10B, RPL20A, RPS19B, RPL42A, RPS7B, RPL16B, RPL25, RPL18A, RPS15, RPS7A, YRR1, RPS30B, FYV12, SER1, RPL33B, RPL20B, RPS12,
RPL36B, NOP53, RPL33A, RPS6A, RPL21B, ROX3, RPL23A, RPL19B, RPS11B, RPL19A, AAC3, MIN10

Chip-on-chip (direct evidence; Lavoie 2010, PMID 20231876). Strain S288c. Condition: YPD. Genes bound (240):
TKL2, TEF2, RPS6B, SMP1, NTC20, RPS9B, YBR190W, RPL21A, RPS14A, BPH1, ARF1, RPL35A, RPL41A, MRX19, RPL41B, SRF1, STF1, RPP1B, RPS16B, RPL13A, RXT3, RPL31A, RPS29B, TSR1, FYV1,
AIM7, RPS13, ATO3, EFT2, SYF1, YDR417C, RPS17B, ADA2, UTP6, RPS18A, UGO1, RPL27B, RPL37B, PLM2, MAK10, YEL008W, RPL34A, HMF1, ALD5, RPS24A, AST2, RPS8B, SLX8, RPL23B, COM2,
RPS26B, RPL2A, RRT5, QCR6, RPS26A, YGL188C, RPL9A, RRT6, MRM2, RPL1B, MON1, RPS2, VPS73, RPL28, RPL7A, MPS2, RPL24A, RPL30, RPS25A, MSP1, TIM21, RPL26B, RPL11B, PIL1, YGR117C,
RPS23A, RPL24B, GPC1, RTA1, RPS0A, RPL8A, GUT1, RPS20, HSE1, RPL14B, TDA3, RPL27A, RPS27B, ECM12, RPL42B, CHS7, RPS4B, MNL1, MLP2, RPL40A, RPL16A, CSM2, RPS24B, RPL34B, MMF1,
FAF1, RPL2B, SOP4, RPS14B, RPS22A, RPL39, ATG27, RPL17B, RPS21B, YJL135W, IBA57, RPS5, RPS4A, YJR146W, PRS1, RPL17A, KDX1, APE2, RPS27A, SFT1, RPL14A, RPL40B, FPS1, RPL15A, YLR030W,
FRE8, RPS0B, FRS1, RPL22A, BUD20, RPL10, SEC10, RPS31, YLR184W, RPL37A, RPS30A, MEC3, RPL38, YLR326W, RPS25B, YLR334C, YLR339C, GAS2, RPL26A, YLR366W, REH1, RPS29A, RPL31B, RPS1A, SIR3,
VMA6, RPL6B, RPL6A, TCB3, TEM1, RPS1B, RPS18B, YML6, RPS17A, ASC1, SPC24, RPL13B, RPS16A, YMR193C-A, RPL36A, RRP5, RPS10B, ZRC1, RPS19B, RPL18B, YNL179C, RPS3, YNL162W-A, RPL42A, RPS7B,
YNL095C, RPL16B, FKH2, RPL9B, YGK3, RPL25, RPS19A, RPL18A, MCH4, RPS15, RPP2A, YOR062C, RPL3, RKI1, RPS7A, FYV12, RPL33B, YOR292C, RPS10A, RPL20B, SPS4, TYE7, YOR345C, MSC6, GDS1,
RPS12, MRS6, RPL36B, GYP5, ETL1, RPL7B, POC4, RPL33A, COX11, RPL5, RPS6A, RLM1, YPL080C, PUF2, RPL43A, MRL1, TEF1, RPL11A, PRE2, NAT3, RPS23B, ATP6, BI2, COX3, Q0297,
ROX3, RPL32, KTI11, YBL028C, RPL19B, FMP23, RPS11B, RPL19A, AAC3, MIN10, YHL015W-A, YLR406C-A, YMR242W-A, YNL067W-B, YBL071C-B

ChIP-seq (direct evidence; Cai 2013, PMID 24035395). Strain S288c. Condition: Library construction was performed using a protocol from the following website: http://bioinfo.mbb.yale.edu/array/Solexa_LibraryPrep_20080229ge.pdf Sequencing was performed on an Illumina GA IIX supervised by the UTSW Microarray Core Facility. Genome-wide occupancy profile of Ifh1-FLAG was obtained for cells collected from oxidative growth of the yeast metabolic cycle system. Genes bound (89):
RPS6B, RPS9B, RPL21A, RPS14A, RPL35A, RPL41B, RPS16B, RPL31A, RPS11A, EFT2, RPS17B, RPS18A, RPL12A, RPL34A, RPS24A, MET6, RPS8B, RPL23B, RPS26B, RPL2A, RPL9A, RPL1B, RPS2, RPL28, RPL7A,
RPL30, PMA1, RPL26B, RPL11B, YGR117C, GPC1, RPS0A, RPL8A, RPS20, RPS27B, RPL42B, MNL1, RPL40A, RPL16A, RPS24B, RPL34B, RPL39, RPS21B, RPS5, RPS4A, RPL14A, RPS0B, RPL22A, RPL37A, YEF3,
RPS25B, REH1, RPS1A, RPL6B, RPL6A, RPS1B, RPS18B, RPS17A, RPL13B, RPS16A, RPS19B, RPS3, RPL42A, RPS7B, RPL16B, RPL25, RPL18A, RPP2A, RPS30B, RPL33B, RPS10A, RPL20B, GDH1, RPL36B, RPL5,
RPS6A, RPL21B, RPL43A, RPL11A, RPS23B, ROX3, RPL19B, RPS11B, RPL19A, MIN10, YGL188C-A, YLR406C-A, YMR242W-A, YBL071C-B

ChIP-exo (direct evidence; Reja 2015, PMID 26385964). Strain S288c. Condition: Strain was grown to OD600 0.8 at 25.C in 500 mL of YPD. Genes bound (78):
RPS6B, RPL41A, RPL35B, RPL13A, RPP1A, RPL4B, RPS13, RPP2B, RPL12B, RPS17B, RPS18A, RPL27B, RPL37B, RPL34A, RPS26B, RPL22B, RPL2A, RPL29, RPL9A, RPS2, RPL28, RPL30, RPS25A, RPL26B, RPL24B,
RPS0A, RPL8A, RPS20, RPL14B, RPS4B, RPS24B, RPS14B, RPL39, RPS5, RPL17A, RPS27A, RPS21A, RPL40B, RPL15A, RPL10, RPS31, RPS30A, RPL38, RPP0, RPS22B, RPS29A, RPL31B, RPS1A, RPL6A, RPS16A,
RPL36A, RPS10B, RPL20A, RPL18B, RPS3, RPL42A, RPS7B, RPL16B, RPL25, RPS19A, RPS15, RPL3, RPS28A, RPS12, RPL1A, RPL7B, RPL33A, RPL5, RPS9A, RPL21B, RPL43A, RPL11A, RPS23B, RPL32, RPL23A,
RPS8A, RPS11B, RPL19A

ChIP-exo (direct evidence; Rossi 2021, PMID 33692541). Strain BY4741. Condition: YPD medium, 25.C. Genes bound (302):
FLO9, TEF2, RPS6B, NTC20, RPS9B, RPL21A, PGK1, RPS14A, BUD31, ADH7, AAD3, SSB1, RPL35A, RPL41A, MRX19, RPL35B, SRF1, RPP1B, RPL13A, RXT3, RPS29B, TSR1, RPL4B, ATG31, RPS11A,
TPI1, AIM7, RPS13, HTA1, ADK1, EFT2, RPL12B, RPS17B, ADA2, RPS18A, UGO1, RPL27B, RPL37B, PLM2, AGE1, API2, RPL12A, GLY1, HYP2, MTC7, MCM3, GCN4, YEL008W, ARB1, PHM8,
RPL34A, RPS24A, RPS8B, SPR6, SLX8, RPL23B, RPS26B, PMD1, TOG1, PUG1, ZNF1, RPL22B, MIL1, RPL2A, RRT5, RPL29, RPS26A, RPL9A, RRT6, RPL1B, MON1, RPS2, VPS73, RPL28, MMS2,
RPL7A, RPL24A, RPL30, CGR1, PMA1, YGR025W, RPS25A, RPL26B, RPL11B, YGR117C, RPS23A, RPL24B, GPC1, HIP1, TDH3, RPS0A, YHB1, ENO1, RPL8A, NPR3, DUR3, RPS20, RPL14B, TDA3, RPL27A,
RPS27B, RPL42B, CHS7, ENO2, CTR2, RPS4B, MNL1, PHO12, PAU14, CSS1, MLP2, RPL40A, RPL16A, CSM2, RPS24B, GPP1, RPL34B, RPL2B, SOP4, RPS14B, RPS22A, RPL39, ATG27, RPL17B, HSP150,
CIS3, RPS21B, PAM16, MEF2, MHO1, TDH2, RPS5, RPS4A, RPL17A, APE2, RPS27A, GPM1, CWP2, TEF4, FBA1, RPL14A, AIM29, RPL40B, RPL8B, SSA2, ADE16, RPL15A, PDC1, YLR046C, FRE8,
RPS0B, RPL22A, BUD20, RPL10, FMP25, CCW12, YLR156W, ASP3-2, YLR159W, ASP3-4, YLR161W, YLR162W, RPS31, UPS2, TOS4, RPL37A, EMG1, YEF3, RPS28B, RSO55, RPS30A, MEC3, EXG1, RPL38, NMA1,
RPS25B, RPP0, RPL26A, ILV5, RPS22B, REH1, RPS29A, RPS1A, RPL6B, TUB3, PHO84, RPL6A, TEM1, RPS1B, RPS18B, YML6, RPS17A, CLU1, SEC59, BUD22, ARA2, ARG80, ASC1, RPL13B, RPS16A,
FDO1, RPL36A, RPS10B, RPL20A, ADH2, YMR317W, RPS19B, RPL18B, SSB2, RPS3, MRPL22, RPL42A, RPS7B, RPL9B, SIW14, HHT2, HPF1, RPL25, RPS19A, RPL18A, ZEO1, MHF1, ADH1, RPS15, RPP2A,
GLO4, RPL3, YNG1, SGO1, RPS7A, EFT1, PDR5, FYV12, SER1, RPL33B, DFR1, YOR292C, RPS10A, RPL20B, GDS1, RAD17, RPS12, THI21, ATG41, RPL36B, RPL1A, CSM4, ETL1, RPL7B, RPL33A,
RPL5, RPS6A, RPS9A, RPL21B, ALD6, ERV2, PUF2, RPL43A, TEF1, GRS2, RPL11A, PRE2, NAT3, RPS23B, CDC19, SSA1, EFB1, FLO1, PHO11, ROX3, RPL32, RPL23A, RPS8A, KTI11, YBL028C,
RPL19B, RPL4A, RPS11B, BAP2, RPL19A, AAC3, TDH1, YDR524C-B, MIN10, YGL188C-A, YLR157C-C, YLR156C-A, YLR154C-H, YLR264C-A, YLR406C-A, CMC4, YMR242W-A, YNL067W-B, KSH1, YOR072W-B, SPO24, YBL071C-B, YLR159C-A, YPR159C-A, YDR524W-C,
YLR157W-D, YLR157W-E

RT-PCR - wt vs TF mutant (indirect evidence; Wade 2004, PMID 15616568). Strain S288c. Condition: YPGal medium; mid-log phase. Genes positively regulated (9):
RPL27B, HYP2, ENO2, RPL40A, RPL2B, ASH1, RPL18B, RPL21B, RPS11B

RT-PCR - wt vs TF mutant (indirect evidence; Schawalder 2004, PMID 15616569). Strain W303. Condition: YPAD medium (2% Bactopeptone, 1% yeast extract, 0.01% adenine, 2% Glucose),  30.C. Genes positively regulated (2):
RPL9A, RPL30

Northern blot - wt vs TF overexpression (indirect evidence; Martin 2004, PMID 15620355). Strain S288c. Condition: SD medium to midlog phase and treated for 30 min with rapamycin. Genes positively regulated (1):
RPL30

Microarray analysis - wt vs TF mutant (indirect evidence; Rudra 2005, PMID 15692568). Strain S288c. Condition: Exponential cells cultivated in YPD growth medium. Genes negatively regulated (10):
CPP3, MFA1, HSP12, XBP1, NCA3, SNZ1, DDI2, MFA2, YOR203W, YBR085C-A

Northern blot - wt vs TF overexpression (indirect evidence; Kleinschmidt 2006, PMID 16402205). Strain S288c. Condition: Ethanol as carbon source. Genes positively regulated (1):
ASC1

RNA-seq - wt vs TF mutant (indirect evidence; Munding 2013, PMID 23891561). Strain S288c. Condition: WT and strain carrying the prp4-1 allele (down-regulation of IFH1). Genes negatively regulated (7):
FAL1, SMB1, SMX2, DRS1, SMD2, DBP2, SNR14

RNA-seq - wt vs TF mutant (indirect evidence; Munding 2013, PMID 23891561). Strain S288c. Condition: WT and strain carrying the prp4-1 allele (down-regulation of IFH1). Genes positively regulated (3):
SSA4, DBP1, SNR7-L

RT-PCR - wt vs TF mutant (indirect evidence; Munding 2013, PMID 23891561). Strain S288c. Condition: WT cells with prp4-1 allele and cells carrying GAL1-IFH1 (GAL1 promoter was placed upstream of IFH1) with the ts prp4-1 allele. Cells grown in 26.C on glucose medium. Genes positively regulated (4):
RPL28, RPS5, IFH1, RPS16A

RT-PCR - wt vs TF mutant (indirect evidence; Downey 2013, PMID 23973296). Strain S288c. Condition: Cells expressing IFH1-13MYC-HIS3MX6 and IFH1-7K-R-13MYC-HIS3MX6 (all seven mapped lysine residues were mutated to arginine) were grown in YPAD overnight, and then diluted in YPLG (lactic acid and glycerol) medium to an OD600 of 0.1 and grown to an OD600 of 0.4. Glucose was then added to the culture to a 2% final concentration. Following glucose addition, total RNA was extracted at 0, 5, 10, 30 min. Genes positively regulated (4):
RPL30, RPL39, RPL37A, RPS11B

RT-PCR - wt vs TF mutant (indirect evidence; Kim 2016, PMID 27321754). Strain S288c. Condition: Cells BY4741 ifh1 DELTA::loxP FHL1-3HA::kanMX6 p416-PIFH1-IFH1-13Myc-TADH1 and BY4741 ifh1 DELTA::loxP FHL1-3HA::kanMX6 p416-PIFH1-IFH1 T681A-13Myc-TADH1 were grown in YPD medium. Genes positively regulated (5):
RPS18A, RPL2A, RPS2, RPS22A, RPS31

RT-PCR - wt vs TF mutant (indirect evidence; Kim 2016, PMID 27321754). Strain S288c. Condition: Cells BY4741 ifh1 DELTA::loxP FHL1-3HA::kanMX6 p416-PIFH1-IFH1-13Myc-TADH1 and BY4741 ifh1 DELTA::loxP FHL1-3HA::kanMX6 p416-PIFH1-IFH1 T681A-13Myc-TADH1 were grown in YPD medium to exponential phases and treated with 200 ng/ml of rapamycin for 0, 10, 30 and 60 min. Genes positively regulated (2):
RPL30, RPL11A

GFP - wt vs TF point mutant (indirect evidence; PMID 36326816). Strain BY4741. Condition: SC medium. Genes positively regulated (1):
RPL9A

Microarray analysis - wt vs TF overexpression (indirect evidence; Schawalder 2004, PMID 15616569). Strain W303. Condition: Cells were grown to 2 x107 cells/ml in YPLG medium (containing lactic acid and glycerol) and  harvested 30 minutes after 2% galactose addition. Genes positively regulated (128):
RPS9B, RPL21A, RPS14A, RPL35A, RPL41A, RPP1B, RPS16B, RPL13A, RPP1A, RPL31A, RPS29B, RPL4B, RPS13, RPP2B, RPL12B, ADA2, RPL27B, RPL37B, RPL12A, RPL34A, RPS24A, RPS26B, YER137C, RPL22B, RPL2A,
RPL29, RPS26A, RPL9A, RPS2, RPL28, RPL7A, RPL24A, RPL30, RPS25A, RPL11B, UTP22, RPS23A, RPL24B, RPS0A, RPL8A, RPS20, RPL14B, RPL27A, YHR020W, RPS27B, MNL1, RPL40A, RPL16A, RPL34B, HIS6,
RPS14B, RPS22A, RPL39, RPL17B, RPS21B, RPL43B, RPS5, RPS4A, RPL17A, RPS27A, RPL14A, RPS21A, RPL8B, RPL15A, RPS0B, RPL22A, RPL10, RPS31, RPL37A, RPS28B, RPS30A, RPL38, RPS25B, RPP0, RPL26A,
RPS22B, RPS29A, RPL31B, RPS1A, RPL6B, RPL6A, RPS1B, RPS18B, RPS17A, ASC1, RPL15B, RPL13B, RPS16A, RPL36A, RPS10B, RPL20A, RPS19B, RPL18B, RPS3, RIA1, RPL42A, RPS7B, MLF3, RPL16B, RPL9B,
RPL25, RPL18A, RPS15, RPP2A, RPL3, RPS7A, RPS28A, RPS30B, RPL33B, RPS10A, RPS12, RPL1A, ETL1, RPL7B, RPL33A, RPL5, RPS6A, RPS9A, RPL21B, RPL43A, RPL11A, RPS23B, RPL32, RPL23A, RPS8A,
RPL19B, RPL4A, RPS11B

Microarray analysis - wt vs TF overexpression (indirect evidence; Schawalder 2004, PMID 15616569). Strain W303. Condition: Cells were grown to 2 x107 cells/ml in YPLG medium (containing lactic acid and glycerol) and  harvested 40 minutes after 2% galactose addition. Genes positively regulated (128):
RPS9B, RPL21A, RPS14A, RPL35A, RPL41A, RPP1B, RPS16B, RPL13A, RPP1A, RPL31A, RPS29B, RPL4B, RPS13, RPP2B, RPL12B, ADA2, RPL27B, RPL37B, RPL12A, RPL34A, RPS24A, RPS26B, YER137C, RPL22B, RPL2A,
RPL29, RPS26A, RPL9A, RPS2, RPL28, RPL7A, RPL24A, RPL30, RPS25A, RPL11B, UTP22, RPS23A, RPL24B, RPS0A, RPL8A, RPS20, RPL14B, RPL27A, YHR020W, RPS27B, MNL1, RPL40A, RPL16A, RPL34B, HIS6,
RPS14B, RPS22A, RPL39, RPL17B, RPS21B, RPL43B, RPS5, RPS4A, RPL17A, RPS27A, RPL14A, RPS21A, RPL8B, RPL15A, RPS0B, RPL22A, RPL10, RPS31, RPL37A, RPS28B, RPS30A, RPL38, RPS25B, RPP0, RPL26A,
RPS22B, RPS29A, RPL31B, RPS1A, RPL6B, RPL6A, RPS1B, RPS18B, RPS17A, ASC1, RPL15B, RPL13B, RPS16A, RPL36A, RPS10B, RPL20A, RPS19B, RPL18B, RPS3, RIA1, RPL42A, RPS7B, MLF3, RPL16B, RPL9B,
RPL25, RPL18A, RPS15, RPP2A, RPL3, RPS7A, RPS28A, RPS30B, RPL33B, RPS10A, RPS12, RPL1A, ETL1, RPL7B, RPL33A, RPL5, RPS6A, RPS9A, RPL21B, RPL43A, RPL11A, RPS23B, RPL32, RPL23A, RPS8A,
RPL19B, RPL4A, RPS11B

Microarray analysis - wt vs TF overexpression (indirect evidence; Schawalder 2004, PMID 15616569). Strain W303. Condition: Cells were grown to 2 x107 cells/ml in YPLG medium (containing lactic acid and glycerol) and  harvested 60 minutes after 2% galactose addition. Genes positively regulated (128):
RPS9B, RPL21A, RPS14A, RPL35A, RPL41A, RPP1B, RPS16B, RPL13A, RPP1A, RPL31A, RPS29B, RPL4B, RPS13, RPP2B, RPL12B, ADA2, RPL27B, RPL37B, RPL12A, RPL34A, RPS24A, RPS26B, YER137C, RPL22B, RPL2A,
RPL29, RPS26A, RPL9A, RPS2, RPL28, RPL7A, RPL24A, RPL30, RPS25A, RPL11B, UTP22, RPS23A, RPL24B, RPS0A, RPL8A, RPS20, RPL14B, RPL27A, YHR020W, RPS27B, MNL1, RPL40A, RPL16A, RPL34B, HIS6,
RPS14B, RPS22A, RPL39, RPL17B, RPS21B, RPL43B, RPS5, RPS4A, RPL17A, RPS27A, RPL14A, RPS21A, RPL8B, RPL15A, RPS0B, RPL22A, RPL10, RPS31, RPL37A, RPS28B, RPS30A, RPL38, RPS25B, RPP0, RPL26A,
RPS22B, RPS29A, RPL31B, RPS1A, RPL6B, RPL6A, RPS1B, RPS18B, RPS17A, ASC1, RPL15B, RPL13B, RPS16A, RPL36A, RPS10B, RPL20A, RPS19B, RPL18B, RPS3, RIA1, RPL42A, RPS7B, MLF3, RPL16B, RPL9B,
RPL25, RPL18A, RPS15, RPP2A, RPL3, RPS7A, RPS28A, RPS30B, RPL33B, RPS10A, RPS12, RPL1A, ETL1, RPL7B, RPL33A, RPL5, RPS6A, RPS9A, RPL21B, RPL43A, RPL11A, RPS23B, RPL32, RPL23A, RPS8A,
RPL19B, RPL4A, RPS11B

Microarray analysis - WT vs TF Deletion (indirect evidence; Rudra 2005, PMID 15692568). Strain DR34. Condition: Grown in log phase, amplified according to conventional methods. Control is a deletion mutant for FHL1. Transcription factor gene deletion. Genes positively regulated (1326):
YAL066W, TDA8, YAL064W, MMS4, LYS2, YBR116C, CBP6, MRPL36, ATG14, HSL7, MRPS9, TBS1, APD1, CNS1, SLI15, IFA38, TOS1, SSE2, NPL4, SEC66, ECM31, YBR178W, SMP1, GDT1, COS111,
LDH1, YBR206W, ERV15, TDP1, YBR224W, YBR226C, MCX1, ROT2, ABD1, VVS1, ALG7, SPO23, SRB6, RIB5, YBR259W, RGD1, MRPL37, SDH8, BIT2, PPS1, YBR277C, SAF1, YBR284W, VBA2, PCA1,

Systematic name: YLR223C
Product: Ifh1p
